KLF7 (Homo sapiens): relations recorded in Comparative Toxicogenomics Database
Gene-to-gene relations here were derived automatically, often by joining two papers through a shared chemical. They need not mean that one gene acts on the other.

KLF7 controls expression of CCR2 [PMID 37734194]; CTNNB1 [PMID 37734194]; MYD88 [PMID 37734194]; TP53 [PMID 37734194].
KLF7 has its expression controlled by TGFB1 [PMID 30165855].
KLF7 is affected by (-)-epigallocatechin 3-gallate [PMID 22079256]; 17beta-estradiol [PMID 30165855]; 2,3,7,8-tetrachlorodibenzodioxine [PMID 21570461, 22574217, 24058054]; 4-hydroxyphenyl retinamide [PMID 15958647, 28973697]; BKM120 [PMID 36139627]; CGP 52608 [PMID 28238834]; Copper [PMID 20971185]; Lactic Acid [PMID 30851411]; N(alpha)-methyl-L-tryptophan [PMID 31054353]; Silver [PMID 26014281]; aflatoxin B1 [PMID 27153756]; all-trans-retinoic acid [PMID 33167477]; aristolochic acid A [PMID 33212167]; benzo[a]pyrene [PMID 30157460]; bis(2-ethylhexyl) phthalate [PMID 29505797, 37734194]; cadmium atom [PMID 35301059]; cisplatin [PMID 22023808, 27392435]; copper(II) oxide [PMID 22077320]; copper(II) sulfate [PMID 19549813]; dioxygen [PMID 24236059]; disodium selenite [PMID 18175754]; divanadium pentaoxide [PMID 17459161]; formaldehyde [PMID 20655997, 27664576]; geraniol [PMID 27683099]; gold molecular entity [PMID 34973136].
KLF7 is affected by hydroquinone [PMID 31256213]; leflunomide [PMID 28988120]; methylmercury chloride [PMID 28001369]; morphine [PMID 14644156]; naloxone [PMID 14644156]; potassium chromate [PMID 22079256]; sotorasib [PMID 36139627]; sulforaphane [PMID 31838189]; sunitinib [PMID 31533062]; torcetrapib [PMID 23228038]; trametinib [PMID 36139627]; urethane [PMID 28818685]; valproic acid [PMID 23179753, 28001369]; zoledronic acid [PMID 20977926].
KLF7 is in a complex with RORA.